Relations of Homo sapiens HLA-DRB6 in Comparative Toxicogenomics Database, through Pathway Commons
Gene-to-gene relations here were derived automatically, often by joining two papers through a shared chemical. They need not mean that one gene acts on the other.

HLA-DRB6 has its expression controlled by EGF [PMID 24758408].
HLA-DRB6 is affected by 17beta-estradiol [PMID 24758408]; N,N-diethyl-m-toluamide [PMID 28991164]; acyclovir [PMID 25811541]; aflatoxin B1 [PMID 27153756]; benzo[a]pyrene [PMID 27901495]; bisphenol A [PMID 34089743]; fenoprofen [PMID 25811541]; fipronil [PMID 28991164]; lead(0) [PMID 19921347]; rifampicin [PMID 25811541]; temozolomide [PMID 31758290]; valproic acid [PMID 29154799]; zoledronic acid [PMID 24714768].